Equation: alpha,alpha-trehalose 6-phosphate + phosphate = beta-D-glucose 1-phosphate + D-glucose 6-phosphate
Left side:
- alpha,alpha-trehalose 6-phosphate [α,α-trehalose 6-phosphate(2−)]: CHEBI:58429; formula C12H21O14P, charge -2; SMILES O=P([O-])([O-])OC[C@H]1O[C@H](O[C@H]2O[C@H](CO)[C@@H](O)[C@H](O)[C@H]2O)[C@H](O)[C@@H](O)[C@@H]1O
- phosphate [hydrogenphosphate]: CHEBI:43474; formula HO4P, charge -2; SMILES O=P([O-])([O-])O
Right side:
- beta-D-glucose 1-phosphate [β-D-glucose 1-phosphate(2−)]: CHEBI:57684; formula C6H11O9P, charge -2; SMILES O=P([O-])([O-])O[C@@H]1O[C@H](CO)[C@@H](O)[C@H](O)[C@H]1O
- D-glucose 6-phosphate [D-glucopyranose 6-phosphate(2−)]: CHEBI:61548; formula C6H11O9P, charge -2; SMILES O=P([O-])([O-])OC[C@H]1OC(O)[C@H](O)[C@@H](O)[C@@H]1O
Reaction SMILES (left to right): O=P([O-])([O-])OC[C@H]1O[C@H](O[C@H]2O[C@H](CO)[C@@H](O)[C@H](O)[C@H]2O)[C@H](O)[C@@H](O)[C@@H]1O.O=P([O-])([O-])O>>O=P([O-])([O-])O[C@@H]1O[C@H](CO)[C@@H](O)[C@H](O)[C@H]1O.O=P([O-])([O-])OC[C@H]1OC(O)[C@H](O)[C@@H](O)[C@@H]1O
Status: approved, chemically balanced.

Enzymes curated in Swiss-Prot (1 proteins, 1 organisms):
- Lactococcus lactis subsp. lactis (strain IL1403) (Streptococcus lactis): trePP (Q9CID5)

Literature: PMID:11553642

Enzyme classification: EC 2.4.1.216, trehalose 6-phosphate phosphorylase
Gene Ontology function: GO:0050503 trehalose 6-phosphate phosphorylase activity
Cross-references: MetaCyc 2.4.1.216-RXN; KEGG R05767
Rhea entry RHEA:20864.
